Taxa-4,11-diene (cpd08692) in ModelSEED biochemistry

formula C20H32, charge 0, mass 272.0; SMILES CC1=CCC[C@@]2(C)CCC3=C(C)CC[C@@H](C[C@H]12)C3(C)C; InChIKey FRJSECSOXKQMOD-HQRMLTQVSA-N

Synonyms: Taxa-4(5),11(12)-diene; taxa-4(5),11(12)-diene

KEGG C11894; MetaCyc TAXA-411-DIENE; ChEBI 30037

Formed in:
- Geranylgeranyl diphosphate => PPi + Taxa-4,11-diene (rxn04179, EC 4.2.3.17)
Consumed in:
- O2 + Taxa-4,11-diene + AH2 <=> H2O + Taxa-4(20),11(12)-dien-5alpha-ol + A (rxn07097, EC 1.14.99.37)
- O2 + Taxa-4,11-diene + Donor-H2 <=> H2O + Taxa-4(20),11(12)-dien-5alpha-ol + Acceptor (rxn17143, EC 1.14.99.37)
- O2 + Taxa-4,11-diene + Reduced flavin <=> H2O + H+ + Taxa-4(20),11(12)-dien-5alpha-ol + Flavin (rxn45526, EC 1.14.99.37)
- O2 + Taxa-4,11-diene + reduced [NADPH--hemoprotein reductase] <=> H2O + H+ + Taxa-4(20),11(12)-dien-5alpha-ol + oxidized [NADPH--hemoprotein reductase] (rxn48878)